Regulon: YcxD regulon
Species: Bacillus licheniformis DSM 13
Database: RegPrecise 3
Biological process: Multidrug efflux
Regulator family: GntR/MocR
Regulator locus tag: BLi00406
Regulog: YcxD - Bacillales
Regulator type: Transcription factor
Size: 1 genes in 1 operons
Method: comparative genomics reconstruction; positions are relative to the first gene's start codon

Regulated operons:
- ycxC. Site: ATCTGTAAC-(0)-GGTACAGAT-(12)-TATTGTATC at -118 (score 13.4). Genes: ycxC (BLi00405): DMT superfamily drug/metabolite transporter.
